Detailed schematic models representing changes in cellular processes with CdSe/ZnS QDs or InP/ZnS QDs in the budding yeast
Comparing Transcriptome Profiles of Saccharomyces Cerevisiae Cells Exposed to Cadmium Selenide/Zinc Sulfide and Indium Phosphide/Zinc Sulfide. Cullen Horstmann, et al. Genes (Basel). 2021 Mar;12(3):428. PMC8002743, F6

Detailed schematic models representing changes in cellular processes with CdSe/ZnS QDs or InP/ZnS QDs in the budding yeast. Cellular processes are illustrated and labeled with the genes involved and whose normal regulation has been up or downregulated. (A) CdSe/ZnS QD exposure causes an increase in the expression of genes involved in cellular processes such as transmembrane transport/cellular homeostasis, vacuole acidification, amino acid metabolic activity, protein folding, and trafficking within the trans-Golgi network. (B) Decreased expression in many genes treated with CdSe/ZnS has revealed many important downregulated processes involved in endocytosis, the Cvt pathway, rRNA processing, proteasome assembly, metabolic activity, cell cycle regulation, and trafficking within the trans-Golgi network. (C) Yeast exposed to InP/ZnS QDs has upregulated many genes required for processes like endocytosis, peroxisome assembly, proteasome assembly and activity, the Cvt pathway, the ETC, and oxido-reduction metabolic processes. (D) Several more processes are downregulated when exposed to InP/ZnS QDs including endocytosis, rRNA processing, translation, the Cvt pathway, actin and microtubule growth, vesicle fusion, and protein targeting to the plasma membrane, and some trans-Golgi network trafficking.

Possible Homo sapiens genes, matched automatically to the figure's text: A2ML1, AN, MT-TA
